MIBiG BGC0000304: apicidin

Organism: Fusarium incarnatum (NCBI taxon 298378)
Biosynthetic class: NRPS, Type I
Locus: GQ331953.1
Annotation: completeness unknown, quality questionable.

Compounds
apicidin: C34H49N5O6, 623.3683 Da; SMILES [H][C@]12CCCCN1C(=O)[C@@H](NC(=O)[C@H](CC1=CN(OC)C3=C1C=CC=C3)NC(=O)[C@H](CCCCCC(=O)CC)NC2=O)C(C)CC; bioactivity: antiprotozoal at 4.0 ng/mL, inhibitor at 4.0 nanomolar, cytotoxic at 50.0 nanomolar; database ids npatlas:NPA013880, pubchem:467801

Genes, in cluster order
aps2 (ACZ66248.1; 381 aa, + strand): APS2
aps3 (ACZ66249.1; 305 aa, - strand): APS3
aps4 (ACZ66250.1; 367 aa, - strand): APS4. domain order Aminotran_4
aps5 (ACZ66251.1; 1618 aa, + strand): APS5. predicted role: biosynthetic, additional; domain order PKS_KS(Iterative-KS)
aps6 (ACZ66252.1; 390 aa, + strand): APS6. predicted role: biosynthetic, additional
aps7 (ACZ66253.1; 531 aa, - strand): APS7. predicted role: biosynthetic, additional; domains p450
aps8 (ACZ66254.1; 494 aa, + strand): APS8. predicted role: biosynthetic, additional; domains p450
aps9 (ACZ66255.1; 574 aa, + strand): APS9. predicted role: biosynthetic, additional
aps10 (ACZ66256.1; 250 aa, - strand): APS10. predicted role: biosynthetic, additional; domain order PKS_KR
aps11 (ACZ66257.1; 569 aa, - strand): APS11. predicted role: transport
aps1 (ACZ66258.1; 5143 aa, + strand): APS1. predicted role: biosynthetic; domain order AMP-binding - PCP - Epimerization - Condensation_DCL - AMP-binding - PCP - Condensation_DCL - AMP-binding - PCP - Condensation_DCL - AMP-binding - PCP - Condensation_DCL

Assembly line
Modules named Unk have no recorded position, so they may be out of order or listed twice.
Module Unk01 on aps1 (NRPS type1): adenylation selecting pipecolic acid, proline [Structure-based inference; Knock-out studies]
Module Unk02 on aps1 (NRPS type1): adenylation selecting isoleucine [Structure-based inference [PMID 20233305]]
Module Unk03 on aps1 (NRPS type1): adenylation selecting N1-methoxytryptophan [Structure-based inference [PMID 20233305]]
Module Unk04 on aps1 (NRPS type1): adenylation selecting 2S-amino-8-oxodecanoic acid, 2S-aminodecanoic acid, 2S-amino-8S-hydroxydecanoic acid [Structure-based inference; Knock-out studies]

References: PMID 20233305, doi:10.1073/pnas.93.23.13143